SynGO synapse annotation of Sipa1l3
GO-CAM causal activity model. Organism: Rattus norvegicus.
Rationale: With respect to subcellular localization, immunohistochemical, biochemical, and electron microscopy analysis in rat brain clearly delineated that Sipa1l3/SPAR3 protein is present within the postsynaptic compartment (Fig. 3 and p. 34). Sipa1l3/SPAR3 is found in synapses characterized by the presence of PSD95, VGLUT1 (Fig. 3b) and Bassoon (Fig. 4b) and is absent from synapses carrying GABAA receptors and VGAT (Fig. 3b). Sipa1l3/SPAR3 bind to ProSAPiP1/Lzts3 - a component of the postsynaptic Shank scaffolding platform (Fig. 4d,e).. Experimental description: "Rats from both sexes (Sprague-Dawley) were purchased from Charles River, Germany." (Materials and Methods/Animals and ethics statement, p. 29). "Primary antibodies An anti-Sipa1l3/SPAR3 antibody directed against the C-terminus of the protein (aa 1300-1776) was generated in rabbit after injection of a GST-SPAR3C-term fusion protein (anti-SPAR3, Pineda, Germany)"
Gene products: Sipa1l3

Annotated activities:
1. activity of Sipa1l3 [cell fractionation, cell-based assay, direct assay, electron microscopy, immunodetection assay, microscopy, over expression analysis, qualitative western immunoblotting: PMID 26364583]
   occurs in: postsynaptic specialization, intracellular component (part of glutamatergic synapse (part of hippocampal formation)) [PMID 26364583]